# C1a-C2a:*-*:C1c-C2c; C1c-C2c:*-*:C1a+C1b+C6a-C2a+C1b+C6a; C1c-C5a:N1a+*-*+O5a:C1b+C6a-C1b+C6a
KEGG reaction class RC01262 (atom-type changes at the reaction centre, the different atoms and the matched atoms)

[Substrate-product pairs]
  4-Methylene-2-oxoglutarate / 4-Methyl-L-glutamate

[Reactions]
  4-Methylene-2-oxoglutarate + Ammonia <=> 4-Methyl-L-glutamate + H2O (R05079)

[Pathways]
  C5-Branched dibasic acid metabolism (rn00660)
